1700028K03Rik: innate immunity interactions
Curated in InnateDB. Organism: Mus musculus.

Stat4 interacts with 1700028K03Rik (transcriptional regulation; 1700028K03Rik dna). chromatin immunoprecipitation array, CD4-positive helper T cell, PMID 19710469